Organism: Mus musculus
Source: CellChatDB v2

Ligand -> receptor pairs (+ joins subunits):
- Efnb1 -> Epha4 (cell-cell contact; PMID 15114347)
- Efnb1 -> Ephb1 (cell-cell contact; PMID 15114347)
- Efnb1 -> Ephb2 (cell-cell contact; PMID 15114347)
- Efnb1 -> Ephb3 (cell-cell contact; PMID 15114347)
- Efnb1 -> Ephb4 (cell-cell contact; PMID 15114347)
- Efnb2 -> Epha4 (cell-cell contact; PMID 15114347)
- Efnb2 -> Ephb1 (cell-cell contact; PMID 15114347)
- Efnb2 -> Ephb2 (cell-cell contact; PMID 15114347)
- Efnb2 -> Ephb3 (cell-cell contact; PMID 15114347)
- Efnb2 -> Ephb4 (cell-cell contact; PMID 15114347)
- Efnb3 -> Epha4 (cell-cell contact; PMID 15114347)
- Efnb3 -> Ephb1 (cell-cell contact; PMID 15114347)
- Efnb3 -> Ephb2 (cell-cell contact; PMID 15114347)
- Efnb3 -> Ephb3 (cell-cell contact; PMID 15114347)
- Efnb3 -> Ephb4 (cell-cell contact; PMID 15114347)
- Efnb3 -> Ephb6 (cell-cell contact; PMID 15114347)

Ligand-side genes: Efnb1 (Ephrin-B1); Efnb2 (Ephrin-B2); Efnb3 (Ephrin-B3)
Receptor genes: Epha4 (Ephrin type-A receptor 4); Ephb1 (Ephrin type-B receptor 1); Ephb2 (Ephrin type-B receptor 2); Ephb3 (Ephrin type-B receptor 3); Ephb4 (Ephrin type-B receptor 4); Ephb6 (Ephrin type-B receptor 6)

Signalling family: EPHB signalling